Pathway figure: Nuclear DNA damage response by mitochondrial morphofunctional pathway
Paper: Regulation of nuclear DNA damage response by mitochondrial morphofunctional pathway. Nguyen Thi Kim Oanh, et al. Nucleic Acids Res. 2022 Sep 9;50(16):9247-9259. PMC9458461, F6
Text mining of the figure suggests these Homo sapiens genes: MFN1, MFN2, ATM, BRCA1
Text mining of the figure suggests these Mus musculus genes: Mfn1, Mfn2, Atm, Brca1

Caption: A proposed model for the cross-talk between nuclear DDR and mitochondrial morphofunctional pathway. In our model, ATM-mediated nuclear DDR relies on a mitochondrial morphofunctional pathway consisting of MFN1/MFN2, Sab (SH3BP5) and p-JNK.
